1,2-diacyl-glycero-3-phospho-1-inositol
=======================================

SwissLipids class SLM:000055216.
Abbreviation: PI
Synonyms: Phosphatidylinositol
Parent class: Glycerophosphoinositols
Formula: C11H16O13PR2
SMILES: OC1C(O)C(O)C(OP([O-])(=O)OCC(COC([*])=O)OC([*])=O)C(O)C1O
ChEBI: CHEBI:78231
Subclasses: 1,2-diacyl-sn-glycero-3-phospho-1D-myo-inositol
Lipid structures in the class: 6556